Relations of Homo sapiens CCN5 in Comparative Toxicogenomics Database, through Pathway Commons
This database curates links between chemicals and genes. Its gene-to-gene pairs are inferred by rule, often only because both genes are linked to the same chemical, so the cited papers may not show a direct effect.

CCN5 has its expression controlled by ESR1 [PMID 14699072, 23384675]; ESR2 [PMID 14699072]; TGFB1 [PMID 30165855].
CCN5 has its state changed by ADIPOQ [PMID 19081562, 29389661]; AKR1C3 [PMID 19010312, 20036328, 29389661]; BMP15 [PMID 22366471, 29389661]; BMP2 [PMID 23313114, 29389661]; CGA [PMID 19501113, 20378682, 22451503, 29389661]; CGB3 [PMID 8263139, 18191855, 19368227, 20130263, 22429990, 22461451 and 2 more]; CGB5 [PMID 8263139, 18191855, 19368227, 20130263, 22429990, 22461451 and 2 more]; CGB8 [PMID 8263139, 18191855, 19368227, 20130263, 22429990, 22461451 and 2 more]; COMT [PMID 15288375, 29389661]; CYP19A1 [PMID 9435150, 16024248, 16030167, 16054388, 16569475, 21259292 and 4 more]; CYP1A1 [PMID 29389661, 31374317]; CYP2C19 [PMID 9714305, 29389661]; ESR1 [PMID 16061840, 29389661]; ESRRA [PMID 20351196, 29389661]; FGF8 [PMID 29389661]; FGF9 [PMID 22798350, 29389661]; FSHB [PMID 8263139, 17028438, 18535249, 19081562, 19501113, 22067323 and 12 more]; GDF9 [PMID 22366471, 29389661]; HSD17B1 [PMID 16054388, 18855374, 29389661]; HSD17B12 [PMID 16166196, 17280614, 17641292, 29389661]; HSD17B2 [PMID 16054388, 29389661]; HSD17B4 [PMID 16054388, 29389661]; HSD17B7 [PMID 16054388, 29389661]; IGF1 [PMID 17656051, 19081562, 21239528, 21315524, 22798350, 23152920 and 2 more]; IGF2 [PMID 24055520, 29389661].
CCN5 has its state changed by LHB [PMID 8263139, 19394185, 23433069, 29389661]; NAMPT [PMID 23315983, 29389661]; PRL [PMID 2943108, 12650681, 29389661]; SULT1E1 [PMID 29389661]; TGFB1 [PMID 18635743, 29389661]; TNF [PMID 16030167, 29389661].
CCN5 is affected by 1,1,1-trichloro-2,2-bis(4-hydroxyphenyl)ethane [PMID 23384675]; 1-bromopropane [PMID 23384675]; 17beta-estradiol [PMID 10944450, 14699072, 17404688, 17872378, 18692832, 19167446 and 8 more]; 2,3,7,8-tetrachlorodibenzodioxine [PMID 19619570]; 27-Hydroxycholesterol [PMID 17872378]; 3-methylcholanthrene [PMID 20348232]; 4,4'-sulfonyldiphenol [PMID 29389661]; 4-nonylphenol [PMID 23384675]; 6alpha-methylprednisolone [PMID 19192274]; CGP 52608 [PMID 28238834]; Enterolactone [PMID 19167446]; Nicotine [PMID 23825647]; Nonylphenol [PMID 10944450]; Resveratrol [PMID 19167446, 23557933]; S-(1,2-dichlorovinyl)-L-cysteine [PMID 33725128]; aflatoxin B1 [PMID 30157460]; apigenin [PMID 23384675]; arsenite(3-) [PMID 31646340]; benzo[a]pyrene [PMID 27901495]; benzo[a]pyrene diol epoxide I [PMID 19150397]; bisphenol A [PMID 10944450, 23384675, 24062438, 26063408, 27685785, 29389661 and 1 more]; butanal [PMID 26079696]; cadmium atom [PMID 31646340]; cetrorelix [PMID 18160741]; chlordecone [PMID 23384675].
CCN5 is affected by cosmetic [PMID 33325755]; coumestrol [PMID 19167446, 23384675]; desogestrel [PMID 18160741]; dioxygen [PMID 26516004]; endosulfan [PMID 23384675]; flame retardant [PMID 33325755]; fonofos [PMID 22847954]; fulvestrant [PMID 10944450, 17872378, 29389661, 31646340]; genistein [PMID 23384675]; kaempferol [PMID 23384675]; luteolin [PMID 19397994]; mono(2-ethylhexyl) phthalate [PMID 36695872]; nickel dichloride [PMID 21455298]; paracetamol [PMID 29067470]; parathion [PMID 22847954]; perfluorooctanoic acid [PMID 33325755]; phenobarbital [PMID 19159669]; phytoestrogen [PMID 33325755]; piroxicam [PMID 19192274]; plasticiser [PMID 33325755]; prednisolone [PMID 19192274]; progesterone [PMID 17404688, 18692832, 20660070]; propanal [PMID 26079696]; sodium arsenite [PMID 34032870]; sodium aurothiomalate [PMID 19192274].
CCN5 is affected by sulforaphane [PMID 31838189]; terbufos [PMID 22847954]; testosterone enanthate [PMID 18160741]; troglitazone [PMID 19140230]; zearalenone [PMID 36828454].
CCN5 is in a complex with AHR; ESR1; RORA.